# lysyl oxidase-like protein 1
KEGG ortholog K14678
Symbol: LOXL1
EC: 1.4.3.-

Diseases:
  Glaucoma (H02877)

Functional classification:
  KEGG Orthology (KO) > Not Included in Pathway or Brite > Unclassified: metabolism > Enzymes with EC numbers

Genes in model organisms:
  Homo sapiens (human): LOXL1
  Mus musculus (house mouse): Loxl1
  Rattus norvegicus (rat): Loxl1
  Danio rerio (zebrafish): loxl1

References:
  Kenyon K et al. A novel human cDNA with a predicted protein similar to lysyl oxidase maps to chromosome 15q24-q25. J Biol Chem 268:18435-7 (1993) PMID:7689553
  Liu X et al. Elastic fiber homeostasis requires lysyl oxidase-like 1 protein. Nat Genet 36:178-82 (2004) PMID:14745449
